Regulog: LexA - Lactobacillaceae
Species: Lactobacillaceae
Database: RegPrecise 3
Biological process: SOS response
Effector: DNA damage
Regulator family: LexA
Regulator type: Transcription factor
Regulation mode: repressor
Genomes: Leuconostoc mesenteroides subsp. mesenteroides ATCC 8293 (14 genes); Oenococcus oeni PSU-1 (9 genes); Lactobacillus plantarum WCFS1 (17 genes); Lactobacillus johnsonii NCC 533 (5 genes); Lactobacillus acidophilus NCFM (7 genes); Pediococcus pentosaceus ATCC 25745 (8 genes); Lactobacillus sakei subsp. sakei 23K (8 genes); Lactobacillus delbrueckii subsp. bulgaricus ATCC BAA-365 (5 genes); Lactobacillus casei ATCC 334 (12 genes); Lactobacillus fermentum IFO 3956 (8 genes); Lactobacillus salivarius subsp. salivarius UCC118 (2 genes); Lactobacillus brevis ATCC 367 (15 genes); Lactobacillus helveticus DPC 4571 (8 genes); Lactobacillus reuteri JCM 1112 (10 genes); Lactobacillus rhamnosus GG (14 genes)
Most common sites: TAGAACGTTTGTTCGT, GCGAAAACACGTTCGT, GCGAACAAATGATCAA, GCGAAAGTATGTTCGG, ACAAACAAATGTTCGG, GCGAACATTTGTTTTA

Regulated gene orthologs, most conserved first:
- lexA (SOS-response regulator and protease LexA, LexA family (EC 3.4.21.88)): 14 of 15 genomes (LEUM_1204, OEOE_0970, lp_2063, LJ1508, LBA1280, PEPE_0870, LSA1275, LBUL_1265, LSEI_1968, LAF_0708, LSL_0540, lhv_1364, LAR_0650, LGG_00717)
- uvrB (Excinuclease ABC, subunit B): 14 of 15 genomes (LEUM_0392, OEOE_0372, lp_0772, LJ0863, LBA0688, PEPE_0448, LSA0523, LBUL_0549, LSEI_0956, LAF_0353, LVIS_0648, lhv_0729, LAR_0372, LGG_00923)
- uvrA (Excinuclease ABC, subunit A): 13 of 15 genomes (LEUM_0393, OEOE_0374, lp_0773, LJ0864, LBA0689, PEPE_0449, LSA0524, LBUL_0550, LAF_0354, LVIS_0649, lhv_0730, LAR_0373, LGG_00924)
- recA (DNA recombinase A): 12 of 15 genomes (LEUM_0584, OEOE_1382, lp_2301, LBA0666, PEPE_1276, LSA0487, LBUL_0535, LSEI_2649, LAF_0511, lhv_0713, LAR_0509, LGG_02643)
- LJ1544 (hypothetical protein): 8 of 15 genomes (LEUM_1714, OEOE_1232, LJ1544, PEPE_0824, LSA0683, LBUL_1313, LSEI_1631, LGG_01676)
- parE (Topoisomerase IV subunit B (EC 5.99.1.-)): 7 of 15 genomes (LEUM_1364, OEOE_1026, lp_1840, LSA0976, LVIS_0804, LAR_0752, LGG_01419)
- parC (Topoisomerase IV subunit A (EC 5.99.1.-)): 7 of 15 genomes (LEUM_1363, OEOE_1027, lp_1839, LSA0975, LVIS_0805, LAR_0753, LGG_01420)
- addB (ATP-dependent nuclease, subunit B): 7 of 15 genomes (LEUM_1482, lp_2694, LBA1166, LAF_0036, LVIS_2268, lhv_1274, LAR_0047)
- addA (ATP-dependent nuclease, subunit A): 7 of 15 genomes (LEUM_1481, lp_2693, LBA1165, LAF_0037, LVIS_2267, lhv_1273, LAR_0048)
- umuC (UV-damage repair protein): 6 of 15 genomes (lp_3023, PEPE_1243, LSEI_1049, LAF_1605, LAR_1238, LGG_01010)
- xerC (Site-specific DNA-tyrosine recombinase, XerC): 6 of 15 genomes (LJ1177, LSEI_1415, LSL_1797, LVIS_0812, lhv_1253, LGG_01425)
- uvrC (Nuclease subunit of the excinuclease complex): 5 of 15 genomes (PEPE_1135, LSA1055, LSEI_1346, LVIS_1383, LGG_01358)
- dnaE (DNA polymerase III alpha subunit (EC 2.7.7.7)): 4 of 15 genomes (LEUM_0774, OEOE_1000, lp_1899, LVIS_0763)
- srmB (DinG family ATP-dependent helicase): 4 of 15 genomes (lp_0308, LSEI_0288, LVIS_1870, LGG_00328)
- lp_0307 (Conserved hypothetical protein): 4 of 15 genomes (lp_0307, LSEI_0287, LVIS_1871, LGG_00327)
- lp_0306 (Conserved hypothetical protein): 4 of 15 genomes (lp_0306, LSEI_0286, LVIS_1872, LGG_00326)
- dinP (DNA polymerase IV (EC 2.7.7.7)): 3 of 15 genomes (LEUM_1586, lp_2280, LVIS_1226)
- nrnA (3'-to-5' oligoribonuclease A): 3 of 15 genomes (LEUM_1585, lp_2279, LVIS_1225)
- rheB (Putative ATP-dependent DNA/RNA helicase): 3 of 15 genomes (LEUM_1584, lp_2278, LVIS_1224)
- lp_3022 (Conserved hypothetical protein): 3 of 15 genomes (lp_3022, LAF_1606, LAR_1237)
- LVIS_2094 (Conserved hypothetical protein): 3 of 15 genomes (PEPE_1242, LSEI_1048, LGG_01009)
- dinG (DinG family ATP-dependent helicase): 2 of 15 genomes (LBA1164, lhv_1272)
- LEUM_1483 (Predicted esterase): 1 of 15 genomes (LEUM_1483)
